Regulated operon: yvfG
Organism: Bacillus subtilis 168
Source: DBTBS 4.1

Genes
Genes Synonyms Direction Genome position Function COG ID
yvfG
+ 3513887..3514105

 

Operon evidence: Northern blotting (0.24 kb transcript)
Reference: Nickel M, et al. (2004), Genbank Z71928

Promoters

No Data

Terminator

Terminator sequence Absolute position Position from stop codon Free energy [kcal/mol] Downstream of
ATAAACCTTCCGCTCACATGTGAGCAGGAAGGTTTTCCTTCTTTGAG
     >>>>>>>>>>>    <<<<<<<<<<<<
3514107..3514133
2..28
-18.0
yvfG
